Organism: Homo sapiens

Regulation collected from pathway and interaction resources:
- FAM20C (Extracellular serine/threonine protein kinase FAM20C) activates [this gene product] [PhosphoSite, REACH, SIGNOR, Sparser; PMID 18498363, 24808179, 31553664]
- Signalling regulators without a cited paper, each inhibits [this gene product]: FURIN [Wang]
- SREBF2 (Sterol regulatory element-binding protein 2) induces transcription of [this gene product] [ARACNe-GTEx, DoRothEA-A, ENCODE-proximal, ExTRI, NTNU.Curated, SIGNOR, TRRUST, DoRothEA confidence A; PMID 17448444, 17921436, 21123766, 22288532]
- SREBF1 (Sterol regulatory element-binding protein 1) induces transcription of [this gene product] [ENCODE-proximal, ExTRI, NTNU.Curated, SIGNOR, TRRUST, DoRothEA confidence D; PMID 16407292, 17921436]
- HINFP (Histone H4 transcription factor) induces transcription of [this gene product] [ExTRI, NTNU.Curated; PMID 22288532]
- HNF1A (Hepatocyte nuclear factor 1-alpha) induces transcription of [this gene product] [ExTRI, GEREDB, NTNU.Curated; PMID 19687008]
- HNF4A (Hepatocyte nuclear factor 4-alpha) induces transcription of [this gene product] [PAZAR, SIGNOR, TRRUST, DoRothEA confidence A; PMID 21123766]
- PPARG (Peroxisome proliferator-activated receptor gamma) induces transcription of [this gene product] [ExTRI, NTNU.Curated; PMID 22593575]
- hsa-miR-4721 targets the mRNA of [this gene product] [miRTarBase; PMID 33899508]
- hsa-miR-564 targets the mRNA of [this gene product] [miRTarBase; PMID 33899508]
- hsa-miR-6875-5p targets the mRNA of [this gene product] [miRTarBase; PMID 33899508]
- Phosphorylation at Ser47 by FAM20C [PhosphoSite, REACH, SIGNOR, Sparser; PMID 31553664]
- Binding partners, no direction known: [this gene product] [DIP, HINT, HPRD; PMID 17804797, 17435765, 17502100, 18250299, 19001363, 19224862, 19443683, 20959675, 22019884, 22081141, 24225950, 24252255, 24440079, 24917546, 28825733, 28894089, 31653597, 33170686, 34547225, 34704436, 12552133, 14622975]

Intercellular roles and location: extracellular, intracellular, ligand, receptor, secreted

Target: PCSK9
Identifier: Q8NBP7
Protein name: Proprotein convertase subtilisin/kexin type 9